Possible Homo sapiens genes, matched automatically to the figure's text: SLCO6A1, GSTK1, GSTA1, GSTA2, GSTA3, GSTA4, GSTA5, GSTM1, GSTM2, GSTM3, GSTM4, GSTM5, GSTO1, GSTO2, GSTP1, GSTT1, GSTT2, GSTZ1, GSTT2B, DNAH8, PAM, LRIT1, SHCBP1, PTPRF, SERPINA1, LYST

Caption: Simplified scheme of the flavonoid pathway, comprising the general phenylpropanoid pathway, the anthocyanin branch, and other subgroups of flavonoid end-products. Enzyme names are abbreviated as follows: PAL, phenylalanine ammonia lyase; C4H, cinnamic acid 4-hydroxylase; 4CL, 4 coumarate CoA ligase; CHS, chalcone synthase; CHI, chalcone isomerase; F3H, flavanone 3-hydroxylase; F3′H, flavanone 3′-hydroxylase; F3′5′H, flavanone 3′5′-hydroxylase; DFR, dihydroflavonol reductase; FLS, flavonol synthase; ANS/LDOX, anthocyanidin synthase/leucoanthocyanidin dioxygenase; UFGT, UDP-flavonoid glucosyl transferase; ANR, anthocyanidin reductase; LAR, anthocyanidin reductase; MT, methyltransferase; AAT, anthocyanin acyltransferase; GST, glutathione S-transferase; P-ATPase, P-type ATPase proton pump; MATE, MATE-type transporter. Boxes indicate the early and late biosynthetic genes (EBGs and LBGs) of the flavonoid pathway in dicots.
Paper: Anthocyanins: From Mechanisms of Regulation in Plants to Health Benefits in Foods. Francesca Cappellini, et al. Front Plant Sci. 2021;12:748049. PMC8580863, F1
Pathway figure: Anthocyanins: From Mechanisms of Regulation in Plants to Health Benefits in Foods
